Relations of Homo sapiens COL6A5 in Comparative Toxicogenomics Database, through Pathway Commons

COL6A5 is affected by 4,4'-sulfonyldiphenol [PMID 31601247]; S-(1,2-dichlorovinyl)-L-cysteine [PMID 35811015]; aflatoxin B1 [PMID 30157460]; benzo[a]pyrene [PMID 27901495]; bisphenol A [PMID 31601247]; fulvestrant [PMID 31601247]; nickel atom [PMID 24768652, 25583101]; paracetamol [PMID 26690555]; triclosan [PMID 30510588].